MNXR200375: reaction in the MetaNetX namespace

Reaction: (L-phenylalanyl)adenylate (MNXM1560069) + a tRNAPhe (MNXM90753) = an L-phenylalanyl-[tRNAPhe] (MNXM162944) + AMP (MNXM728294)
Not balanced or not checked.
Compounds:
- (L-phenylalanyl)adenylate (MNXM1560069; metacycM:CPD-26471), C19H23N6O8P, charge 0, SMILES NC1=C2N=CN([C@@H]3O[C@H](COP(=O)([O-])OC(=O)[C@@H]([NH3+])CC4=CC=CC=C4)[C@@H](O)[C@H]3O)C2=NC=N1
- a tRNAPhe (MNXM90753; metacycM:PHE-tRNAs), C28H34N11O21P3*, charge -3, SMILES [*]OP(=O)([O-])OC[C@H]1O[C@@H](N2C=CC(N)=NC2=O)[C@H](O)[C@@H]1OP(=O)([O-])OC[C@H]1O[C@@H](N2C=CC(N)=NC2=O)[C@H](O)[C@@H]1OP(=O)([O-])OC[C@H]1O[C@@H](N2C=NC3=C(N)N=CN=C32)[C@H](O)[C@@H]1O
- an L-phenylalanyl-[tRNAPhe] (MNXM162944; metacycM:Charged-PHE-tRNAs), C37H44N12O22P3*, charge -2, SMILES [*]OP(=O)([O-])OC[C@H]1O[C@@H](N2C=CC(N)=NC2=O)[C@H](O)[C@@H]1OP(=O)([O-])OC[C@H]1O[C@@H](N2C=CC(N)=NC2=O)[C@H](O)[C@@H]1OP(=O)([O-])OC[C@H]1O[C@@H](N2C=NC3=C(N)N=CN=C32)[C@H](OC(=O)[C@@H]([NH3+])CC2=CC=CC=C2)[C@@H]1O
- AMP (MNXM728294; chebi:456215), C10H12N5O7P, charge -2, SMILES NC1=NC=NC2=C1N=CN2[C@@H]1O[C@H](COP(=O)([O-])[O-])[C@@H](O)[C@H]1O

The same reaction in each source database:
- MetaCyc RXN-23904: (L-phenylalanyl)adenylate + a tRNAPhe => an L-phenylalanyl-[tRNAPhe] + AMP + H+
